Relations of Homo sapiens MIR4784 in Comparative Toxicogenomics Database, through Pathway Commons

MIR4784 is affected by paraquat [PMID 25314302].